RHEA:58956: a ribonucleotide in RNA + S-adenosyl-L-methionine = a 2'-O-methylribonucleotide in RNA + S-adenosyl-L-homocysteine + H(+)

Left side:
- a ribonucleotide in RNA: GENERIC:15261; reactive part ribonucleotide residue (CHEBI:90675)
- S-adenosyl-L-methionine [S-adenosyl-L-methionine zwitterion]: CHEBI:59789; formula C15H23N6O5S, charge 1; SMILES C[S+](CC[C@H]([NH3+])C(=O)[O-])C[C@H]1O[C@@H](n2cnc3c(N)ncnc32)[C@H](O)[C@@H]1O
Right side:
- a 2'-O-methylribonucleotide in RNA: GENERIC:15262; reactive part 2'-O-methylribonucleotide residue (CHEBI:90676)
- S-adenosyl-L-homocysteine [S-adenosyl-L-homocysteine zwitterion]: CHEBI:57856; formula C14H20N6O5S, charge 0; SMILES Nc1ncnc2c1ncn2[C@@H]1O[C@H](CSCC[C@H]([NH3+])C(=O)[O-])[C@@H](O)[C@H]1O
- H(+) [hydron]: CHEBI:15378; formula H, charge 1; SMILES [H+]
Reaction SMILES (left to right): *O[C@H]1[C@@H](O)[C@H](*)O[C@@H]1COP(*)(=O)[O-].C[S+](CC[C@H]([NH3+])C(=O)[O-])C[C@H]1O[C@@H](N2C=NC3=C2N=CN=C3N)[C@H](O)[C@@H]1O>>*O[C@H]1[C@@H](OC)[C@H](*)O[C@@H]1COP(*)(=O)[O-].NC1=NC=NC2=C1N=CN2[C@@H]1O[C@H](CSCC[C@H]([NH3+])C(=O)[O-])[C@@H](O)[C@H]1O.[H+]
Status: approved, chemically balanced.
Gene Ontology function: GO:0062105 RNA 2'-O-methyltransferase activity
General form of 15 reaction(s):
- guanosine(18) in tRNA + S-adenosyl-L-methionine = 2'-O-methylguanosine(18) in tRNA + S-adenosyl-L-homocysteine + H(+) (RHEA:20077)
- cytidine(4) in tRNA(Pro) + S-adenosyl-L-methionine = 2'-O-methylcytidine(4) in tRNA(Pro) + S-adenosyl-L-homocysteine + H(+) (RHEA:32767)
- guanosine(2922) in 27S pre-rRNA + S-adenosyl-L-methionine = 2'-O-methylguanosine(2922) in 27S pre-rRNA + S-adenosyl-L-homocysteine + H(+) (RHEA:42724)
- cytidine(32) in tRNA + S-adenosyl-L-methionine = 2'-O-methylcytidine(32) in tRNA + S-adenosyl-L-homocysteine + H(+) (RHEA:42932)
- uridine(32) in tRNA + S-adenosyl-L-methionine = 2'-O-methyluridine(32) in tRNA + S-adenosyl-L-homocysteine + H(+) (RHEA:42936)
- cytidine(56) in tRNA + S-adenosyl-L-methionine = 2'-O-methylcytidine(56) in tRNA + S-adenosyl-L-homocysteine + H(+) (RHEA:42968)
- cytidine(34) in tRNA + S-adenosyl-L-methionine = 2'-O-methylcytidine(34) in tRNA + S-adenosyl-L-homocysteine + H(+) (RHEA:43084)
- uridine(44) in tRNA(Ser) + S-adenosyl-L-methionine = 2'-O-methyluridine(44) in tRNA(Ser) + S-adenosyl-L-homocysteine + H(+) (RHEA:43100)
- adenosine(4) in tRNA(His) + S-adenosyl-L-methionine = 2'-O-methyladenosine(4) in tRNA(His) + S-adenosyl-L-homocysteine + H(+) (RHEA:43196)
- a ribonucleotide in rRNA + S-adenosyl-L-methionine = a 2'-O-methylribonucleotide in rRNA + S-adenosyl-L-homocysteine + H(+) (RHEA:48628)
- adenosine(32) in tRNA + S-adenosyl-L-methionine = 2'-O-methyladenosine(32) in tRNA + S-adenosyl-L-homocysteine + H(+) (RHEA:56884)
- a 5'-end (5'-triphosphoguanosine)-adenylyl-adenylyl-cytidylyl-adenosine in mRNA + S-adenosyl-L-methionine = a 5'-end (5'-triphosphoguanosine)-(2'-O-methyladenylyl)-adenylyl-cytidylyl-adenosine in mRNA + S-adenosyl-L-homocysteine + H(+) (RHEA:65380)
- a 5'-end (N(7)-methyl 5'-triphosphoguanosine)-ribonucleoside in mRNA + S-adenosyl-L-methionine = a 5'-end (N(7)-methyl 5'-triphosphoguanosine)-(2'-O-methyl-ribonucleoside) in mRNA + S-adenosyl-L-homocysteine + H(+) (RHEA:67020)
- a 5'-end (N(7)-methyl 5'-triphosphoguanosine)-(2'-O-methyl-ribonucleoside)-(ribonucleotide) in mRNA + S-adenosyl-L-methionine = a 5'-end (N(7)-methyl 5'-triphosphoguanosine)-(2'-O-methyl-ribonucleoside)-(2'-O-methyl-ribonucleotide) in mRNA + S-adenosyl-L-homocysteine + H(+) (RHEA:67024)
- guanosine(34) in tRNA + S-adenosyl-L-methionine = 2'-O-methylguanosine(34) in tRNA + S-adenosyl-L-homocysteine + H(+) (RHEA:85171)

Enzymes curated in Swiss-Prot (3 proteins, 2 organisms):
- Homo sapiens (Human): FBLL1, RNA 2'-O-methyltransferase FBLL1 (A6NHQ2; physiological direction left-to-right; experimental; PMID:39570315); FTSJ3, pre-rRNA 2'-O-ribose RNA methyltransferase FTSJ3 (Q8IY81; physiological direction left-to-right; experimental; PMID:30626973)
- Mus musculus (Mouse): Fbll1, RNA 2'-O-methyltransferase FBLL1 (Q80WS3; physiological direction left-to-right; experimental; PMID:39570315)

Literature: PMID:30626973
